MNXR152964: anhydrous-N-Acetylmuramyl-tetrapeptide amidase

Reaction: L-alanine-D-glutamate-meso-2,6-diaminoheptanedioate-D-alanine + 1,6-anhydrous-N-Acetylmuramate = 1,6-anhydrous-N-Acetylmuramyl-tetrapeptide + H2O
Not balanced or not checked.
Compounds:
- L-alanine-D-glutamate-meso-2,6-diaminoheptanedioate-D-alanine (MNXM59271; biggM:LalaDgluMdapDala), C18H30N5O9, charge -1, SMILES CC([NH3+])C(=O)NC(CCCC(NC(=O)CCC(NC(=O)C(C)[NH3+])C(=O)[O-])C(=O)[O-])C(=O)[O-]
- 1,6-anhydrous-N-Acetylmuramate (MNXM90585; biggM:anhm), C11H16NO7, charge -1, SMILES CC(=O)NC1=COC(CO)C(O)C1OC(C)C(=O)[O-]
- 1,6-anhydrous-N-Acetylmuramyl-tetrapeptide (MNXM737949; seedM:cpd15401), C29H46N6O15, charge -2, SMILES CC(=O)N[C@H]1CO[C@H](CO)[C@@H](O)[C@@H]1O[C@H](C)C(=O)N[C@@H](C)C(=O)N[C@H](CCC(=O)[O-])C(=O)N[C@@H](CCCC([NH3+])C(=O)[O-])C(=O)NC(C)C(=O)[O-]
- H2O (WATER; mnx:WATER), H2O, charge 0, SMILES [H]O[H]

The same reaction in each source database:
- ModelSEED rxn08124 (anhydrous-N-Acetylmuramyl-tetrapeptide amidase; AM4PA): H2O + 1,6-anhydrous-N-Acetylmuramyl-tetrapeptide = 2 H+ + L-alanine-D-glutamate-meso-2,6-diaminoheptanedioate-D-alanine + 1,6-anhydrous-N-Acetylmuramate
